MNXR193444: reaction in the MetaNetX namespace

Reaction: S-adenosyl-L-homocysteine + a 5'-(N7-methyl'-(5'-triphosphoguanosine)-AACA-[mRNA] = a 5'-(5'-triphosphoguanosine)-AmACA-[mRNA] + S-adenosyl-L-methionine
Not balanced or not checked.
Compounds:
- S-adenosyl-L-homocysteine (MNXM1102167; chebi:57856), C14H20N6O5S, charge 0, SMILES NC1=NC=NC2=C1N=CN2[C@@H]1O[C@H](CSCC[C@H]([NH3+])C(=O)[O-])[C@@H](O)[C@H]1O
- a 5'-(N7-methyl'-(5'-triphosphoguanosine)-AACA-[mRNA] (MNXM1134932; metacycM:m7G5-pppAmACA-mRNAs), C51H61N23O38P7*, charge -6, SMILES [*]P(=O)([O-])O[C@H]1[C@@H](O)[C@H](N2C=NC3=C(N)N=CN=C32)O[C@@H]1COP(=O)([O-])O[C@H]1[C@@H](O)[C@H](N2C=CC(N)=NC2=O)O[C@@H]1COP(=O)([O-])O[C@H]1[C@@H](O)[C@H](N2C=NC3=C(N)N=CN=C32)O[C@@H]1COP(=O)([O-])O[C@H]1[C@@H](OC)[C@H](N2C=NC3=C(N)N=CN=C32)O[C@@H]1COP(=O)([O-])OP(=O)([O-])OP(=O)([O-])OC[C@H]1O[C@@H](N2C=[N+](C)C3=C2N=C(N)NC3=O)[C@H](O)[C@@H]1O
- a 5'-(5'-triphosphoguanosine)-AmACA-[mRNA] (MNXM1134341; metacycM:G5-pppAmACA-mRNAs), C50H58N23O38P7*, charge -7, SMILES [*]P(=O)([O-])O[C@H]1[C@@H](O)[C@H](N2C=NC3=C(N)N=CN=C32)O[C@@H]1COP(=O)([O-])O[C@H]1[C@@H](O)[C@H](N2C=CC(N)=NC2=O)O[C@@H]1COP(=O)([O-])O[C@H]1[C@@H](O)[C@H](N2C=NC3=C(N)N=CN=C32)O[C@@H]1COP(=O)([O-])O[C@H]1[C@@H](OC)[C@H](N2C=NC3=C(N)N=CN=C32)O[C@@H]1COP(=O)([O-])OP(=O)([O-])OP(=O)([O-])OC[C@H]1O[C@@H](N2C=NC3=C2N=C(N)NC3=O)[C@H](O)[C@@H]1O
- S-adenosyl-L-methionine (MNXM1363767; chebi:59789), C15H23N6O5S, charge 1, SMILES C[S+](CC[C@H]([NH3+])C(=O)[O-])C[C@H]1O[C@@H](N2C=NC3=C2N=CN=C3N)[C@H](O)[C@@H]1O

The same reaction in each source database:
- MetaCyc RXN-21822: S-adenosyl-L-methionine + a 5'-(5'-triphosphoguanosine)-AmACA-[mRNA] => S-adenosyl-L-homocysteine + a 5'-(N7-methyl'-(5'-triphosphoguanosine)-AACA-[mRNA]
